L-Ala-D-Glu-meso-A2pm (cpd27348) in ModelSEED biochemistry

formula C15H25N4O8, charge -1, mass 390.0; SMILES C[C@H]([NH3+])C(=O)N[C@H](CCC(=O)N[C@@H](CCC[C@@H]([NH3+])C(=O)[O-])C(=O)[O-])C(=O)[O-]; InChIKey FMNCPUGORYYCEM-QCLAVDOMSA-M

MetaCyc L-ALA-D-GLU-MESOA2PM

Formed in:
- H2O [inside] + ATP [inside] + L-Ala-D-Glu-meso-A2pm [outside] => ADP [inside] + Phosphate [inside] + H+ [inside] + L-Ala-D-Glu-meso-A2pm [inside] (rxn18660, EC 3.6.3.23)
Consumed in:
- ATP + UDP-MurNAc + L-Ala-D-Glu-meso-A2pm <=> ADP + Phosphate + H+ + UDP-N-acetylmuramoyl-L-alanyl-D-gamma-glutamyl-meso-2-6-diaminopimelate (rxn26012, EC 6.3.2.-)